HSD17B14 (L-fucose dehydrogenase, Q9BPX1), Homo sapiens

Lipid metabolism enzyme curated in SwissLipids (SLP:000001216). Curated reactions: 2.

1. 17beta-estradiol + NAD+ => NADH + estrone + H+ (RHEA:24613)
2. androst-5-en-3beta,17beta-diol + NAD+ => 3beta-hydroxyandrost-5-en-17-one + H+ + NADH (RHEA:46221)